# Nol3 (nucleolar protein 3)

Organism: Rattus norvegicus
Source: PhosphoSitePlus regulatory sites

Modified sites with a known effect (1):
- T149 phosphorylation: SEAVQPRtPEEPELE | function: molecular association, regulation; intracellular localization; activity, inhibited | process: apoptosis, inhibited | protein binding: CASP2 (induced) | note: protects cells against oxidative stress; inhibition of hypertrophy; T149 phosphorylation promotes ARC localization to mitochondria, allowing ARC binding to Caspase-8.; T149D mutant inhibits apoptosis induced by isoproterenol or aldosterone | PMID 12191471; 16639714; 19001025; 24106598

Protein type: Apoptosis; Nucleolus
UniProt: Q62881
